MNXR155761: Galactolipid acylhydrolase (DGDG)(18:1(9Z)/16:3(6Z,9Z,12Z))

Reaction: Digalactosyl-diacylglycerol(18:1(9Z)/16:3(6Z,9Z,12Z)) + 2 H2O = 3-(6-O-alpha-D-galactosyl-beta-D-Galactosyl)-sn-glycerol + (6Z,9Z,12Z)-hexadecatrienoate (C16:3) + (9Z)-octadecenoate
Not balanced or not checked.
Compounds:
- Digalactosyl-diacylglycerol(18:1(9Z)/16:3(6Z,9Z,12Z)) (MNXM1092842; biggM:dgdg1819Z163n4)
- H2O (WATER; mnx:WATER), H2O, charge 0, SMILES [H]O[H]
- 3-(6-O-alpha-D-galactosyl-beta-D-Galactosyl)-sn-glycerol (MNXM1092851; biggM:dggl)
- (6Z,9Z,12Z)-hexadecatrienoate (C16:3) (MNXM1093122; biggM:hd6912ea)
- (9Z)-octadecenoate (MNXM1364393; chebi:30823), C18H33O2, charge -1, SMILES CCCCCCCC/C=C\CCCCCCCC(=O)[O-]

The same reaction in each source database:
- BiGG DGDGH_OLE_HDTE_h (Galactolipid acylhydrolase (DGDG)(18:1(9Z)/16:3(6Z,9Z,12Z))): 2 H+ + Octadecenoate (n-C18:1) + (6Z,9Z,12Z)-hexadecatrienoate (C16:3) + 3-(6-O-alpha-D-galactosyl-beta-D-Galactosyl)-sn-glycerol = 2 H2O H2O + Digalactosyl-diacylglycerol(18:1(9Z)/16:3(6Z,9Z,12Z))
